# PA4778 regulon

Organism: Pseudomonas aeruginosa PAO1
Source: Abasy Atlas

Activated targets (1):
- PA3523, resistance-nodulation-cell division (RND) efflux membrane fusion protein: strong evidence

Regulator gene: protein CueR
